Organism: Thermus aquaticus

Sub-pathway: sn-glycerol 3-phosphate from glycerol
Step 1 of 1: Glycerol kinase, gene glpK, UniProt Q9WX53, EC 2.7.1.30
  glycerol + ATP = sn-glycerol 3-phosphate + ADP + H(+) [RHEA:21644]
  Regulation: Inhibited by fructose 1,6-bisphosphate.
  Function: Key enzyme in the regulation of glycerol uptake and metabolism. Catalyzes the phosphorylation of glycerol to yield sn-glycerol 3-phosphate.
  Evidence for the pathway: by sequence model

Pathway: glycerol degradation via glycerol kinase pathway (polyol metabolism) in Thermus aquaticus.
